MNXR205042: reaction in the MetaNetX namespace

Reaction: trans-vaccenic acid (MNXM1372018) [side 1] + H(+) (MNXM1) [side 2] + ADP (MNXM40333) [side 2] + phosphate (MNXM9) [side 2] = trans-vaccenic acid (MNXM1372018) [side 2] + ATP (MNXM3) [side 2] + H2O (WATER) [side 2]
Mass and charge balanced. Transport between compartments.

The same reaction in each source database:
- VMH HMR_0261: Water [cytosol] + ATP [cytosol] + trans-vaccenate [cytosol] => h [cytosol] + ADP [cytosol] + hydrogenphosphate [cytosol] + trans-vaccenate [extracellular]
